RHEA:10040: 3'(2'),5'-bisphosphate nucleotidase

Enzyme classification: EC 3.1.3.7, 3'(2'),5'-bisphosphate nucleotidase
Equation: adenosine 3',5'-bisphosphate + H2O = AMP + phosphate
Left side:
- adenosine 3',5'-bisphosphate [adenosine 3',5'-bismonophosphate(4−)]: CHEBI:58343; formula C10H11N5O10P2, charge -4; SMILES Nc1ncnc2c1ncn2[C@@H]1O[C@H](COP(=O)([O-])[O-])[C@@H](OP(=O)([O-])[O-])[C@H]1O
- H2O [water]: CHEBI:15377; formula H2O, charge 0; SMILES O
Right side:
- AMP [adenosine 5'-monophosphate(2−)]: CHEBI:456215; formula C10H12N5O7P, charge -2; SMILES Nc1ncnc2c1ncn2[C@@H]1O[C@H](COP(=O)([O-])[O-])[C@@H](O)[C@H]1O
- phosphate [hydrogenphosphate]: CHEBI:43474; formula HO4P, charge -2; SMILES O=P([O-])([O-])O
Reaction SMILES (left to right): NC1=NC=NC2=C1N=CN2[C@@H]1O[C@H](COP(=O)([O-])[O-])[C@@H](OP(=O)([O-])[O-])[C@H]1O.[H]O[H]>>NC1=NC=NC2=C1N=CN2[C@@H]1O[C@H](COP(=O)([O-])[O-])[C@@H](O)[C@H]1O.O=P([O-])([O-])O
Status: approved, chemically balanced.
Gene Ontology function: GO:0008441 3'(2'),5'-bisphosphate nucleotidase activity
Cross-references: EcoCyc 325-BISPHOSPHATE-NUCLEOTIDASE-RXN; MetaCyc 325-BISPHOSPHATE-NUCLEOTIDASE-RXN; Reactome R-HSA-176606.3; Reactome R-HSA-8953499.3; KEGG R00188
Specific form of: a ribonucleoside 3',5'-bisphosphate + H2O = a ribonucleoside 5'-phosphate + phosphate (RHEA:43532)

Enzymes curated in Swiss-Prot (47 proteins, 34 organisms):
- Arabidopsis thaliana (Mouse-ear cress): SAL2, 3',5'-bisphosphate nucleotidase 2 (O49623; physiological direction left-to-right; experimental; PMID:10205895); AHL, 3',5'-bisphosphate nucleotidase AHL (Q38945; physiological direction left-to-right; experimental; PMID:10205895); SAL1, 3'(2'),5'-bisphosphate nucleotidase 1 (Q42546; physiological direction left-to-right; experimental; PMID:8721754); SAL4, Probable 3'(2'),5'-bisphosphate nucleotidase 4 (Q84VY5; physiological direction left-to-right; by similarity); SAL3, Probable 3'(2'),5'-bisphosphate nucleotidase 3 (Q8GY63; physiological direction left-to-right; by similarity); At4g05090, Putative 3'(2'),5'-bisphosphate nucleotidase, mitochondrial (Q9M0Y6; physiological direction left-to-right; by similarity)
- Bacillus subtilis (strain 168): nrnA, Bifunctional oligoribonuclease and PAP phosphatase NrnA (O34600; experimental; PMID:17586819)
- Entamoeba histolytica (strain ATCC 30459 / HM-1:IMSS / ABRM): EHI_193350, 3',5'-bisphosphate nucleotidase (C4M4T9; experimental; PMID:25004978); EHI_179820, Inositol polyphosphate 1-phosphatase (C4M633; experimental; PMID:25372691)
- Escherichia coli (strain K12): cysQ, 3'(2'),5'-bisphosphate nucleotidase CysQ (P22255; experimental; PMID:10224133)
- Homo sapiens (Human): BPNT1, 3'(2'),5'-bisphosphate nucleotidase 1 (O95861; physiological direction left-to-right; experimental; PMID:10675562); BPNT2, Golgi-resident adenosine 3',5'-bisphosphate 3'-phosphatase (Q9NX62; by similarity)
- Mus musculus (Mouse): Bpnt2, Golgi-resident adenosine 3',5'-bisphosphate 3'-phosphatase (Q80V26; experimental; PMID:18695242); Bpnt1, 3'(2'),5'-bisphosphate nucleotidase 1 (Q9Z0S1; physiological direction left-to-right; experimental; PMID:10224133)
- Mycobacterium tuberculosis (strain ATCC 25618 / H37Rv): nrnA, Bifunctional oligoribonuclease and PAP phosphatase NrnA (P71615); cysQ, 3'-phosphoadenosine 5'-phosphate phosphatase (P9WKJ1; experimental; PMID:18454554)
- Mycoplasmoides pneumoniae (strain ATCC 29342 / M129 / Subtype 1) (Mycoplasma pneumoniae): nrnA, Bifunctional oligoribonuclease and PAP phosphatase NrnA (P75144; experimental; PMID:21087930, PMID:22114320)
- Oryza sativa (Rice): RHL, 3'(2'),5'-bisphosphate nucleotidase (P0C5A3; physiological direction left-to-right; experimental; PMID:7493934)
- Rattus norvegicus (Rat): Bpnt2, Golgi-resident adenosine 3',5'-bisphosphate 3'-phosphatase (D4AD37; by similarity); Bpnt1, 3'(2'),5'-bisphosphate nucleotidase 1 (Q9Z1N4; physiological direction left-to-right; experimental; PMID:10347153)
- Saccharomyces cerevisiae (strain ATCC 204508 / S288c) (Baker's yeast): MET22, 3'(2'),5'-bisphosphate nucleotidase (P32179; physiological direction left-to-right; experimental; PMID:10656801, PMID:7809627)
- Schizosaccharomyces pombe (strain 972 / ATCC 24843) (Fission yeast): tol1, 3'(2'),5'-bisphosphate nucleotidase (O94505; physiological direction left-to-right; experimental; PMID:10850973)
- Aggregatibacter actinomycetemcomitans (Actinobacillus actinomycetemcomitans) (Haemophilus actinomycetemcomitans): cysQ, 3'(2'),5'-bisphosphate nucleotidase CysQ (P70714; by sequence model)
- Aspergillus nidulans (strain FGSC A4 / ATCC 38163 / CBS 112.46 / NRRL 194 / M139) (Emericella nidulans): AN1769, 3'(2'),5'-bisphosphate nucleotidase (Q5BCG1; physiological direction left-to-right; by similarity)
- Bos taurus (Bovine): BPNT2, Golgi-resident adenosine 3',5'-bisphosphate 3'-phosphatase (Q2KJ53; by similarity); BPNT1, 3'(2'),5'-bisphosphate nucleotidase 1 (Q3ZCK3; physiological direction left-to-right; by similarity)
- Buchnera aphidicola subsp. Acyrthosiphon pisum (strain APS) (Acyrthosiphon pisum symbiotic bacterium): cysQ, 3'(2'),5'-bisphosphate nucleotidase CysQ (P57624; by sequence model)
- Callithrix jacchus (White-tufted-ear marmoset) (Simia Jacchus): BPNT2, Golgi-resident adenosine 3',5'-bisphosphate 3'-phosphatase (F6Y5S8; by similarity)
- Candida albicans (strain SC5314 / ATCC MYA-2876) (Yeast): HAL21, 3'(2'),5'-bisphosphate nucleotidase 1 (P0CY20; physiological direction left-to-right; by similarity); HAL22, 3'(2'),5'-bisphosphate nucleotidase 2 (Q59XQ1; physiological direction left-to-right; by similarity)
- Candida albicans (strain WO-1) (Yeast): HAL21, 3'(2'),5'-bisphosphate nucleotidase 1 (P0CY21; physiological direction left-to-right; by similarity)
- Dictyostelium discoideum (Social amoeba): DDB_G0268652, 3'(2'),5'-bisphosphate nucleotidase (Q55F34; physiological direction left-to-right; by similarity); bpnt1, 3'(2'),5'-bisphosphate nucleotidase 1 (Q869K3; physiological direction left-to-right; by similarity)
- Escherichia coli O157:H7: cysQ, 3'(2'),5'-bisphosphate nucleotidase CysQ (Q8XCG6; by sequence model)
- Escherichia coli O6:H1 (strain CFT073 / ATCC 700928 / UPEC): cysQ, 3'(2'),5'-bisphosphate nucleotidase CysQ (Q8FAG5; by sequence model)
- Haemophilus influenzae (strain ATCC 51907 / DSM 11121 / KW20 / Rd): cysQ, 3'(2'),5'-bisphosphate nucleotidase CysQ (P44332; by sequence model)
- Mycobacterium bovis (strain ATCC BAA-935 / AF2122/97): cysQ, 3'-phosphoadenosine 5'-phosphate phosphatase (P65164)
- Mycobacterium leprae (strain TN): cysQ, 3'-phosphoadenosine 5'-phosphate phosphatase (P46726)
- Mycobacterium tuberculosis (strain CDC 1551 / Oshkosh): cysQ, 3'-phosphoadenosine 5'-phosphate phosphatase (P9WKJ0)
- Mycoplasmoides genitalium (strain ATCC 33530 / DSM 19775 / NCTC 10195 / G37) (Mycoplasma genitalium): nrnA, Bifunctional oligoribonuclease and PAP phosphatase NrnA (P22746; by similarity)
- Oryza sativa subsp. japonica (Rice): Os12g0183300, 3'(2'),5'-bisphosphate nucleotidase (Q2QWT4; physiological direction left-to-right; by similarity)
- Salmonella typhi: cysQ, 3'(2'),5'-bisphosphate nucleotidase CysQ (Q8Z153; by sequence model)
- Salmonella typhimurium (strain LT2 / SGSC1412 / ATCC 700720): cysQ, 3'(2'),5'-bisphosphate nucleotidase CysQ (P26264; by sequence model)
- Shigella flexneri: cysQ, 3'(2'),5'-bisphosphate nucleotidase CysQ (P59735; by sequence model)
- Streptococcus mutans serotype c (strain ATCC 700610 / UA159): nrnA, Probable bifunctional oligoribonuclease and PAP phosphatase NrnA (Q8DTN6)
- Sus scrofa (Pig): BPNT2, Golgi-resident adenosine 3',5'-bisphosphate 3'-phosphatase (F1RT67; by similarity)
- Thermus thermophilus (strain ATCC 27634 / DSM 579 / HB8): nrnA, Bifunctional oligoribonuclease and PAP phosphatase NrnA (Q5SM25)

Literature: PMID:10224133, PMID:7809627, PMID:17586819, PMID:18454554, PMID:18695242, PMID:7493934
